plasmenylethanolamine ethanolamine phosphohydrolase
KEGG reaction R07381

Equation
O-1-Alk-1-enyl-2-acyl-sn-glycero-3-phosphoethanolamine + H2O <=> 1-Alkenyl-2-acylglycerol + Ethanolamine phosphate

Compounds
  H2O (C00001, H2O)
  Ethanolamine phosphate (C00346, C2H8NO4P)
  1-Alkenyl-2-acylglycerol (C03454, C6H8O4R2)
  O-1-Alk-1-enyl-2-acyl-sn-glycero-3-phosphoethanolamine (C04756, C8H14NO7PR2)

Substrate-product pairs
  1-Alkenyl-2-acylglycerol / O-1-Alk-1-enyl-2-acyl-sn-glycero-3-phosphoethanolamine (RC00017)
  Ethanolamine phosphate / O-1-Alk-1-enyl-2-acyl-sn-glycero-3-phosphoethanolamine (RC00425)

Pathways
  Ether lipid metabolism (map00565)
  Metabolic pathways (map01100)

Enzymes
  phospholipase C (EC 3.1.4.3)

Orthologs
  phospholipase C (plc, K01114): Arabidopsis NPC1, NPC2, NPC4, NPC5, NPC6
  phospholipase C / alpha-toxin (plc, cpa, K16619)

Cross-references
  RHEA: 36226
